1-octadecanoyl-sn-glycero-3-phosphocholine + H2O = octadecanoate + sn-glycerol 3-phosphocholine + H(+)
Rhea reaction RHEA:40887

Left side:
- 1-octadecanoyl-sn-glycero-3-phosphocholine [1-stearoyl-sn-glycero-3-phosphocholine]: CHEBI:73858; formula C26H54NO7P, charge 0; SMILES CCCCCCCCCCCCCCCCCC(=O)OC[C@@H](O)COP(=O)([O-])OCC[N+](C)(C)C
- H2O [water]: CHEBI:15377; formula H2O, charge 0; SMILES O
Right side:
- octadecanoate: CHEBI:25629; formula C18H35O2, charge -1; SMILES CCCCCCCCCCCCCCCCCC(=O)[O-]
- sn-glycerol 3-phosphocholine [choline alfoscerate]: CHEBI:16870; formula C8H20NO6P, charge 0; SMILES C[N+](C)(C)CCOP(=O)([O-])OC[C@H](O)CO
- H(+) [hydron]: CHEBI:15378; formula H, charge 1; SMILES [H+]
Reaction SMILES (left to right): CCCCCCCCCCCCCCCCCC(=O)OC[C@@H](O)COP(=O)([O-])OCC[N+](C)(C)C.[H]O[H]>>CCCCCCCCCCCCCCCCCC(=O)[O-].C[N+](C)(C)CCOP(=O)([O-])OC[C@H](O)CO.[H+]
Status: approved, chemically balanced.

Enzymes curated in Swiss-Prot (6 proteins, 3 organisms):
- Homo sapiens (Human): LYPLA2, Acyl-protein thioesterase 2 (O95372; physiological direction left-to-right; experimental; PMID:25301951); ASPG, 60 kDa lysophospholipase (Q86U10; physiological direction left-to-right; by similarity)
- Rattus norvegicus (Rat): Aspg, 60 kDa lysophospholipase (O88202; physiological direction left-to-right; experimental; PMID:8119970); Lypla2, Acyl-protein thioesterase 2 (Q9QYL8; physiological direction left-to-right; by similarity)
- Mus musculus (Mouse): Aspg, 60 kDa lysophospholipase (A0JNU3; physiological direction left-to-right; by similarity); Lypla2, Acyl-protein thioesterase 2 (Q9WTL7; physiological direction left-to-right; by similarity)

Literature: PMID:25301951, PMID:28887301, PMID:8119970
